Recon3D: Transport, nuclear
Organism: Homo sapiens
92 reactions and 54 genes.

1. 35CGMP Nuclear Transport
   3,5-Cyclic Guanosine Monophosphate [cytosol] <-> 3,5-Cyclic Guanosine Monophosphate [nucleus]

2. Acetyl Coenzyme A Transport, Nuclear
   Acetyl Coenzyme A [cytosol] <-> Acetyl Coenzyme A [nucleus]

3. Acetylcholin Transport, Nuclear through Pores
   Acetylcholine [nucleus] <-> Acetylcholine [cytosol]

4. N-Acetylneuraminate Nuclear Import
   N-Acetylneuraminate [cytosol] -> N-Acetylneuraminate [nucleus]

5. S-Adenosyl-L-Homocysteine Nuclear Transport
   S-Adenosyl-L-Homocysteine [cytosol] <-> S-Adenosyl-L-Homocysteine [nucleus]

6. S-Adenosyl-L-Methionine Nuclear Transport
   S-Adenosyl-L-Methionine [cytosol] <-> S-Adenosyl-L-Methionine [nucleus]

7. ATP Diffusion in Nucleus
   ATP [cytosol] <-> ATP [nucleus]

8. Biocytin Transport, Nuclear
   Biocytin [cytosol] <-> Biocytin [nucleus]
   Evidence: PMID 16011464, 5867120, 7758201, 8593541

9. Biotin Transport, Nuclear
   Biotin [cytosol] <-> Biotin [nucleus]
   Evidence: PMID 16011464, 5867120, 7758201, 8593541

10. Choline Transport, Nuclear Through Pores
   Choline [cytosol] <-> Choline [nucleus]

11. Transport of Cytidine-5'-Monophosphate-N-Acetyl-Beta-Neuraminate, Nuclear
   Cytidine-5'-Monophosphate-N-Acetyl-Beta-Neuraminate [nucleus] -> Cytidine-5'-Monophosphate-N-Acetyl-Beta-Neuraminate [cytosol]

12. CO2 Nuclear Transport via Diffusion
   CO2 [nucleus] <-> CO2 [cytosol]

13. Transport of Coenzyme A, Nuclear
   CoA [cytosol] <-> CoA [nucleus]

14. Transport of CTP (Diffusion), Nuclear
   Cytidine-5'-Triphosphate [cytosol] <-> Cytidine-5'-Triphosphate [nucleus]

15. Cytidine Transport in Nucleus
   Cytidine [cytosol] <-> Cytidine [nucleus]

16. DATP Diffusion in Nucleus
   Deoxyadenosine Triphosphate [cytosol] <-> Deoxyadenosine Triphosphate [nucleus]

17. DCTP Diffusion in Nucleus
   Deoxycytidine-5'-Triphosphate [cytosol] <-> Deoxycytidine-5'-Triphosphate [nucleus]

18. DGTP Diffusion in Nucleus
   Deoxyguanosine-5'-Triphosphate [cytosol] <-> Deoxyguanosine-5'-Triphosphate [nucleus]

19. Transport of dIDP, Nuclear
   Deoxyinosine-5'-Diphosphate [cytosol] <-> Deoxyinosine-5'-Diphosphate [nucleus]

20. Transport of dITP, Nuclear
   Deoxyinosine-5'-Triphosphate [cytosol] <-> Deoxyinosine-5'-Triphosphate [nucleus]

21. Transport of DNAD, Nuclear through Pore
   Deamino-Nad+ [cytosol] <-> Deamino-Nad+ [nucleus]

22. Transport of dTDP, Nuclear
   Deoxythymidine-5'-Diphosphate [cytosol] <-> Deoxythymidine-5'-Diphosphate [nucleus]

23. Transport of dTTP, Nuclear
   Deoxythymidine-5'-Triphosphate [cytosol] <-> Deoxythymidine-5'-Triphosphate [nucleus]

24. Transport of dUDP, Nuclear
   Deoxyuridine-5'-Diphosphate [cytosol] <-> Deoxyuridine-5'-Diphosphate [nucleus]

25. Transport of dUMP, Nuclear
   Deoxyuridine-5'-Monophosphate [cytosol] <-> Deoxyuridine-5'-Monophosphate [nucleus]

26. Transport of Deoxyuridine, Nuclear
   Deoxyuridine [cytosol] <-> Deoxyuridine [nucleus]

27. Transport of Formate, Nuclear
   Formate [cytosol] <-> Formate [nucleus]

28. Transport of GMP, Nuclear
   Guanosine-5'-Monophosphate [cytosol] <-> Guanosine-5'-Monophosphate [nucleus]

29. GTP Diffusion in Nucleus
   GTP [cytosol] <-> GTP [nucleus]

30. Hydrogen Peroxide Nuclear Transport
   Hydrogen Peroxide [cytosol] <-> Hydrogen Peroxide [nucleus]
   Evidence: PMID 2989289

31. H2O Transport, Nuclear
   H2O [nucleus] <-> H2O [cytosol]

32. 4-Hydroxyretinoic Acid Transport, Nuclear
   4 Hydroxy Retinoic Acid [cytosol] <-> 4 Hydroxy Retinoic Acid [nucleus]
   Evidence: PMID 1503811

33. Transport of IDP, Nuclear
   Inosine-5'-Diphosphate [cytosol] <-> Inosine-5'-Diphosphate [nucleus]

34. Transport of ITP, Nuclear
   Iinosine-5'-Triphosphate [cytosol] <-> Iinosine-5'-Triphosphate [nucleus]

35. Transport of L-Lysine, Nuclear
   L-Lysine [cytosol] <-> L-Lysine [nucleus]

36. Inositol 1, 3, 4, 5, 6-Pentakisphosphate Nuclear Transport (Diffusion)
   Myo-Inositol 1,3,4,5,6-Pentakisphosphate [cytosol] <-> Myo-Inositol 1,3,4,5,6-Pentakisphosphate [nucleus]

37. 1D-Myo-Inositol 1, 3, 4, 6-Tetrakisphosphate Nuclear Transport (Diffusion)
   Myo-Inositol 1,3,4,6-Tetrakisphosphate [cytosol] <-> Myo-Inositol 1,3,4,6-Tetrakisphosphate [nucleus]

38. Inositol 1, 4-Bisphosphate Nuclear Transport (Diffusion)
   (1R,2R,3R,4R,5R,6S)-2,3,5,6-Tetrahydroxy-4-(Phosphonatooxy)Cyclohexyl Phosphate [cytosol] <-> (1R,2R,3R,4R,5R,6S)-2,3,5,6-Tetrahydroxy-4-(Phosphonatooxy)Cyclohexyl Phosphate [nucleus]

39. Inositol 1-Phosphate Nuclear Transport (Diffusion)
   1D-Myo-Inositol 1-Phosphate [cytosol] <-> 1D-Myo-Inositol 1-Phosphate [nucleus]

40. Inositol Hexakisphosphate Nuclear Transport (Diffusion)
   Myo-Inositol Hexakisphosphate [cytosol] <-> Myo-Inositol Hexakisphosphate [nucleus]

41. Transport of NAD, Nuclear Through Pores
   NAD+ [nucleus] <-> NAD+ [cytosol]

42. Transport of Ammonium ion, Nuclear
   Ammonium [cytosol] <-> Ammonium [nucleus]

43. Transport of Nicotinate D-Ribonucleotide, Nuclear through Pore
   Nicotinate D-Ribonucleotide [cytosol] <-> Nicotinate D-Ribonucleotide [nucleus]

44. Transport of Nicotinamide Ribotide, Nuclear through Pore
   Nicotinamide Ribotide [cytosol] <-> Nicotinamide Ribotide [nucleus]

45. Protein Trimethyl Lysine Transport (Nucleus to Endoplasmatic Reticulum)
   Protein N6,N6,N6-Trimethyl-L-Lysine [nucleus] -> Protein N6,N6,N6-Trimethyl-L-Lysine [endoplasmic reticulum]

46. Transport of peroxide Anion via Diffusion, Nuclear
   Superoxide [cytosol] <-> Superoxide [nucleus]
   Evidence: PMID 12939409

47. Transport of Oxygen, Nuclear
   Oxygen [cytosol] <-> Oxygen [nucleus]

48. 4-Oxo-Retinoic Acid Transport, Nuclear
   4-Oxo-13-Cis-Retinoate [cytosol] <-> 4-Oxo-13-Cis-Retinoate [nucleus]
   Evidence: PMID 1503811

49. 13-Cis-4-Oxo-Retinoic Acid Transport, Nuclear
   13-Cis-Oxo-Retinoic Acid [cytosol] <-> 13-Cis-Oxo-Retinoic Acid [nucleus]
   Evidence: PMID 1503811

50. Phosphatidate Transport, Nuclear
   Phosphatidate [cytosol] <-> Phosphatidate [nucleus]

51. Phosphatidylinositol Nuclear Transport (Diffusion)
   1-Phosphatidyl-1D-Myo-Inositol [cytosol] <-> 1-Phosphatidyl-1D-Myo-Inositol [nucleus]

52. Phosphatidylinositol 4, 5-Bisphosphate Nuclear Transport (Diffusion)
   Phosphatidylinositol 4,5-Bisphosphate [cytosol] <-> Phosphatidylinositol 4,5-Bisphosphate [nucleus]

53. Phosphatidylinositol 4-Phosphate Nuclear Transport (Diffusion)
   1-Phosphatidyl-1D-Myo-Inositol 4-Phosphate [cytosol] <-> 1-Phosphatidyl-1D-Myo-Inositol 4-Phosphate [nucleus]

54. Peptide (Lysine) Nuclear Transport via Diffusion
   Peptidyl-L-Lysine [extracellular space] <-> Peptidyl-L-Lysine [nucleus]

55. Phosphate Transport, Nuclear
   Orthophosphate [nucleus] <-> Orthophosphate [cytosol]

56. 5-Diphosphatidylinositol Pentakisphosphate Nuclear Transport (Diffusion)
   5-Diphosphoinositol Pentakisphosphate [cytosol] <-> 5-Diphosphoinositol Pentakisphosphate [nucleus]

57. Diphosphatidylinositol Tetrakisphosphate Nuclear Transport (Diffusion)
   Diphosphoinositol Tetrakisphosphate [cytosol] <-> Diphosphoinositol Tetrakisphosphate [nucleus]

58. Transport of Inorganic Triphosphate  Through Nuclear Pore
   Triphosphate [cytosol] <-> Triphosphate [nucleus]

59. Retinoate Transport, Nuclear
   All-Trans-Retinoate [cytosol] <-> All-Trans-Retinoate [nucleus]
   Evidence: PMID 1503811

60. 13-Cis-Retinoic Acid Transport, Nuclear
   13-Cis-Retinoate [cytosol] <-> 13-Cis-Retinoate [nucleus]
   Evidence: PMID 1503811

61. Uridine Transport in Nucleus
   Uridine [cytosol] <-> Uridine [nucleus]

62. UTP Diffusion in Nucleus
   Uridine-5'-TrIphosphate [cytosol] <-> Uridine-5'-TrIphosphate [nucleus]

63. Transport Reaction
   Diphosphate [cytosol] <-> Diphosphate [nucleus]

64. Tanslocation of 1-Alpha, 25-Dihydroxyvitamin D3 to Nucleus
   Calcitriol [cytosol] -> Calcitriol [nucleus]
   Evidence: PMID 16374421
   Note: 1-alpha,25-dihydroxy vitamin D3 binds to the vitamin D binding receptor protein, i.e. Located in the cytosol and together this complex is translocated to the nucelus. There it binds retenoid X-receptor and then to vitamin D response element located in the promotor region of selected genes.

65. Transport of GABA
   4-Aminobutanoate [cytosol] -> 4-Aminobutanoate [nucleus]
   Note: added during gap-filling, required for GABA role in cell proliferation.

66. Transport of Prostaglandin E3, Intracellular
   Prostaglandin-E3 [nucleus] <-> Prostaglandin-E3 [cytosol]
   Note: no evidence for such reaction,diffusion is assumed.

67. UDPgalactose Transport (Nuclear)
   Uridine-5'-Diphosphate-D-Galactose [cytosol] -> Uridine-5'-Diphosphate-D-Galactose [nucleus]

68. Phosphatidylcholine Scramblase
   Phosphatidylcholine [cytosol] <-> Phosphatidylcholine [nucleus]

69. Choline Phosphate Intracellular Transport
   Choline Phosphate [cytosol] <-> Choline Phosphate [nucleus]

70. Sphinganine Intracellular Transport
   Sphinganine [cytosol] <-> Sphinganine [nucleus]

71. Sphingosine Intracellular Transport
   Sphingosine [cytosol] <-> Sphingosine [nucleus]

72. Transport of Gd1A
   N-Acetylneuraminosyl-D-Galactosyl-N-Acetyl-D-Galactosaminyl-(N-Acetylneuraminosyl)-D-Galactosyl-D-Glucosylceramide Dianion [cytosol] <-> Gda1 Hs [nucleus]

73. Galactocerebroside Intracellular Transport
   D-Galactosyl-N-Acylsphingosine [cytosol] <-> D-Galactosyl-N-Acylsphingosine [nucleus]

74. Ceramide Transport Protei
   N-Acylsphingosine [cytosol] <-> N-Acylsphingosine [nucleus]

75. Transport of Gd1A
   N-Acetylneuraminosyl-D-Galactosyl-N-Acetyl-D-Galactosaminyl-(N-Acetylneuraminosyl)-D-Galactosyl-D-Glucosylceramide Dianion [cytosol] -> N-Acetylneuraminosyl-D-Galactosyl-N-Acetyl-D-Galactosaminyl-(N-Acetylneuraminosyl)-D-Galactosyl-D-Glucosylceramide Dianion [nucleus]

76. HMR 0984
   Arachidonate [cytosol] <-> Arachidonate [nucleus]

77. HMR_1089
   Leukotriene E4 [cytosol] <-> Leukotriene E4 [nucleus]

78. HMR_1094
   Leukotriene A4 [cytosol] <-> Leukotriene A4 [nucleus]

79. HMR 1095
   H+ [cytosol] <-> H+ [nucleus]

80. HMR_2564
   Timnodonic Acid C20:5, N-3 [cytosol] <-> Timnodonic Acid C20:5, N-3 [nucleus]

81. Prostaglandin-Endoperoxide Synthase, EC 1.14.99.1
   Oxygen + H+ + NADPH + Timnodonic Acid C20:5, N-3 -> H2O + NADP+ + 18R-Hydroxy-5Z,8Z,11Z,14Z,16E-Eicosapentaenoic Acid  (cytosol)
   Genes: PTGS2 or PTGS1

82. HMR_4538
   4A-Hydroxytetrahydrobiopterin [cytosol] <-> 4A-Hydroxytetrahydrobiopterin [nucleus]

83. HMR 6617
   Reduced Thioredoxin [cytosol] <-> Reduced Thioredoxin [nucleus]

84. HMR 6619
   Oxidized Thioredoxin [cytosol] <-> Oxidized Thioredoxin [nucleus]

85. HMR_7712
   AMP [cytosol] <-> AMP [nucleus]

86. HMR 8476
   Deoxycytidine [cytosol] <-> Deoxycytidine [nucleus]
   Genes: SLC29A1 or SLC29A2
   Evidence: PMID 12838422, 12006583, 14747464, 16595656, 17187757, 17279066, 7479738

87. HMR_8639
   DNA [cytosol] <-> DNA [nucleus]

88. HMR_9017
   NADPH [cytosol] -> NADPH [nucleus]

89. HMR_9673
   5,6,7,8-Tetrahydrobiopterin [nucleus] <-> 5,6,7,8-Tetrahydrobiopterin [cytosol]

90. HMR 9674
   Diglyceride [nucleus] -> Diglyceride [cytosol]

91. HMR_0025
   Activation-PPARA [nucleus] -> Activation-PPARA [cytosol]
   Genes: ME1 or TRIB3 or SULT2A1 or HMGCS1 or G0S2 or SLC27A1 or GLIPR1 or RGL1 or TNFRSF21 or TIAM2 or PLIN2 or NPAS2 or TXNRD1
   Evidence: PMID 12505311, 14999402, 19710929, 17604218, 16476485, 18288277, 16503871, 10529898, 11330046

92. HMR_0030
   Activation-PPARA [cytosol] -> Activation-PPARA [nucleus]
   Genes: PDK4 or ABCB4 or FAS or SREBF1 or SCD or PLTP or SULT2A1 or CBX1 or CPT1A or APOA5 or EHHADH or ACADM or APOA1 or SLC27A1 or ACACA or HMGCS2 or FADS2 or CD36 or MTTP or PLIN2 or FADS1 or ACSL1 or UGT2B4 or CPT2 or APOA2 or ACOX1 or FABP1 or ABCA1 or PLIN1 or PEX11A or SLC27A4 or GPD1 or ANGPTL4 or FASN or LPL or CIDEA or PNPLA2 or DGAT1 or PDIA2 or CYP4A11
   Evidence: PMID 12505311, 14999402, 19710929, 17604218, 16476485, 18288277, 16503871, 10529898, 11330046

Genes: ME1, TRIB3, SULT2A1, HMGCS1, G0S2, SLC27A1, GLIPR1, RGL1, TNFRSF21, TIAM2, PLIN2, NPAS2, TXNRD1, PDK4, ABCB4, FAS, SREBF1, SCD, PLTP, CBX1, CPT1A, APOA5, EHHADH, ACADM, APOA1, ACACA, HMGCS2, FADS2, CD36, MTTP, FADS1, ACSL1, UGT2B4, CPT2, APOA2, ACOX1, FABP1, ABCA1, PLIN1, PEX11A, SLC27A4, GPD1, ANGPTL4, FASN, LPL, CIDEA, PNPLA2, DGAT1, PDIA2, CYP4A11, PTGS2, PTGS1, SLC29A1, SLC29A2